Pathway figure: Signaling pathway of Interleukin-17A (IL-17A)
Paper: Interleukin-17A: The Key Cytokine in Neurodegenerative Diseases. Junjue Chen, et al. Front Aging Neurosci. 2020;12:566922. PMC7550684, F1
Possible Homo sapiens genes, matched automatically to the figure's text: TRAF2, TRAF5, ARID5A, TRAF6

Caption: Signaling pathway of Interleukin-17A (IL-17A). The heterodimer receptor consists of two subunits, IL-17RA and IL-17RF, which bind to IL-17A, IL-17F, and IL-17AF ligands. The intracellular SEF/IL-17 receptor (SEFIR) domains interact with a corresponding SEFIR motif on the Act1 adaptor (Novatchkova et al., ). TNF-receptor associated factor 6 (TRAF6) and TRAF2/5 proteins bind to the TRAF-binding site in Act1. After binding to Act1, TRAF6 mediates the activation of the classical nuclear factor-κB (NF-KB) pathway of MAPK:AP-1. Collectively, these pathways trigger the transcriptional induction of target genes (Qian et al., ). In the IL-17 signaling pathway, a pathway of post-transcriptional mRNA stabilization is promoted through the recruitment of TRAF2 and TRAF5 by Act1 (Schwandner et al., ). This physiological process is achieved by controlling multiple RNA-binding proteins, such as HuR and Arid5a.
